Exosomes Transport Anti-Human Immunodeficiency Virus Factors from Human Cervical Epithelial Cells to Macrophages
Exosomes Transport Anti-Human Immunodeficiency Virus Factors from Human Cervical Epithelial Cells to Macrophages. Xi-Qiu Xu, et al. J Innate Immun. 2021 Sep;13(5):269-279. PMC8460989, F8

Schematic diagram of mechanisms for exosome-mediated HIV inhibition in HCEs. Stimulation of HCEs with double-stranded RNA (Poly I:C) results in activation of TLR3 signaling pathway and production of the exosomes that contain the multiple cellular antiviral factors, including several key IFN-stimulated genes (ISGs: ISG56, OAS1, MxA, and Mx2) and the HIV restriction microRNAs (miR-28, miR-29 family members, miR-125b, miR-150, miR-382, miR-223, miR-20a, and miR-198). These exosomes can be released by HCEs and taken up by HIV-infected macrophages where the released antiviral ISGs and the HIV restriction miRNAs can inhibit HIV at different steps of viral replication. HCEs, human cervical epithelial cells; HIV, human immunodeficiency virus.

Automatic matches of the figure's words to Homo sapiens gene names (unchecked): TLR3, OAS1, MX2, ISG15
